Endochondral ossification
Organism: Homo sapiens. WikiPathways WP474.
Classified as: non-terminally differentiated osteoblast; regulatory pathway; osteoblast; obsolete osteochondroclast; chondrocyte; osteoclast

Endochondral ossification is the process by which the embryonic cartilaginous model of most bones contributes to longitudinal growth and is gradually replaced by bone. During endochondral ossification, chondrocytes proliferate, undergo hypertrophy and die; the cartilage extracellular matrix they construct is then invaded by blood vessels, osteoclasts, bone marrow cells and osteoblasts, the last of which deposit bone on remnants of cartilage matrix. The sequential changes in chondrocyte behaviour are tightly regulated by both systemic factors and locally secreted factors, which act on receptors to effect intracellular signalling and activation of chondrocyte-selective transcription factors. Systemic factors that regulate the behaviour of chondrocytes in growth cartilage include growth hormone and thyroid hormone, and the local secreted factors include Indian hedgehog, parathyroid hormone-related peptide, fibroblast growth factors and components of the cartilage extracellular matrix. Transcription factors that play critical roles in regulation of chondrocyte gene expression under the control of these extracellular factors include Runx2, Sox9 and MEF2C. The invasion of cartilage matrix by the ossification front is dependent on its resorption by members of the matrix metalloproteinase family, as well as the presence of blood vessels and bone-resorbing osteoclast (Mackie et al.)

Thyroid hormone and especially triiodothyronine induce morphological hypertrophy of chondrocytes, through binding to thyroid hormone receptors. Further, triiodothyronine increases the total collagen production in chondrocytes, as also terminal differentiation, but triiodothyronine also induces cell death through non-apoptotic modes of physiological death. Triiodothyronine acts by altering intracellular gene expression after receptor binding, and is crucial for growth, as receptor deficiencies lead to dwarfism and growth retardation. Thyroid hormone inhibits the PTHR1 gene, which encodes for a g-protein coupled receptor for parathyroid hormone (PTH) and PTH-like hormones. PTH receptors activate adenylyl cyclase and a phosphatidylinositol-calcium second messenger system. They control the levels of calcium in the blood and thus, ossification as they inhibit hypertrophy upon activation (Mackie, Randau, rarediseases.org).
Oxygen acts upon RUNX2 and HDAC4 in the ossification process. HDAC4 is a class II histone deacetylase/acuc/apha family gene, and if tethered to a promoter, it represses transcription (ncbigene:9759). Via this mechanism, HDAC4 represses RUNX2 in the ossification process. RUNX2 is a member of the RUNX family of transcription factors, encoding a nuclear protein with an RUND DNA-binding domain. It induces osteoblastic differentiation and skeletal morphogenesis, as it acts upon the DNA and regulatory factors (ncbigene:860. Thus, RUNX2 acts directly upon chondrocytical hypertrophy. 
Cyclic adenosine monophosphate (cAMP) act upon protein kinase A (PKA), which phosphorylates proteins if activated. In this case it leads to the inhibition of Sox9 (doi:10.1038/nm.3314). Sox9 induces cell proliferation and inhibits hypertrophy and is regulating the transcription of the anti-müllerian hormone.

Proteins on this pathway have targeted assays available via the CPTAC Assay Portal

How the pathway is wired:
- FGF18 -> FGFR3
- FGF18 -> VEGFA
- FGFR3 -> STAT1
- STAT1 -> Hypertrophy
- STAT1 -| Proliferation
- Hypertrophy -| COL2A1
- Hypertrophy -> IHH (dashed line)
- Hypertrophy -> COL10A1
- COL2A1 -> Hypertrophy
- COL2A1 -> MMP13
- COL2A1 -> DDR2
- COL2A1 -> degradation (with (MMP13, MMP9))
- IHH -> Proliferation
- IHH <-> BMPs
- IHH -> Osteoblastic differentiation
- IHH -> PTCH (PTCH1)
- IHH -> TGFB2
- BMPs -| FGF2
- FGF2 -| Proliferation
- FGF2 -| IHH
- FGF2 -| PTHR1 (PTH1R)
- PTHR1 (PTH1R) -| Hypertrophy
- PTHR1 (PTH1R) -> Proliferation
- PTCH (PTCH1) -| GLI3
- PTCH (PTCH1) -> TGFB2
- GLI3 -> Hypertrophy (dashed line)
- GLI3 -| Proliferation
- GLI3 -| PTHrP (PTHLH) (dashed line)
- PTHrP (PTHLH) -> Sox9
- PTHrP (PTHLH) -> PTHR1 (PTH1R)
- PTHrP (PTHLH) -> Bapx1 (NKX3-2)
- Sox9 -| Hypertrophy
- Sox9 -> Proliferation
- Sox9 -> COL2A1
- Sox9 -| RUNX2
- Sox9 -> SOX6
- Sox9 -> SOX5
- RUNX2 -> Hypertrophy
- RUNX2 -> IHH
- RUNX2 -> COL10A1
- COL10A1 -> DDR2
- SOX6 -| Full differentiation
- SOX5 -| Full differentiation
- Bapx1 (NKX3-2) -| RUNX2
- TGFB2 -> PTHrP (PTHLH)
- TGFB2 -| Adseverin (SCIN)
- Adseverin (SCIN) -> Hypertrophy
- VEGFA -> Vascular invasion
- Growth hormone (GH1) -> GH receptor (GHR)
- GH receptor (GHR) -> IGF1
- IGF1 -> IGF1R
- IGF1R -> Hypertrophy (dashed line)
- IGF1R -> Proliferation
- FrzB-1 -| WNT signaling canonical / non-canonical
- WNT signaling canonical / non-canonical is linked to Hypertrophy
- WNT signaling canonical / non-canonical is linked to Proliferation
- THRA -> IGF1
- THRA -> IGF1R
- THRA -> AKT (AKT1)
- THRA -> STAT5 (STAT5B)
- TNAP -> Mineralization
- TNAP -> Hypertrophy
- RUNX2 -> VEGFA
- Carminerin (CST5) -| NPP1 (ENPP1)
- Carminerin (CST5) -> Dying
- Carminerin (CST5) -> Hypertrophy
- NPP1 (ENPP1) -| Mineralization
- BMP6 is linked to Hypertrophy (Direction of effect unclear)
- BMP6 -> Proliferation (dashed line)
- IGF2 -> IGF1R
- KIF3A -| Hypertrophy
- TG737 (IFT88) -> Hypertrophy
- Triiodothyronine -> THRA
- Triiodothyronine -> Dying
- THRA -> FGFR3
- THRA -> Hypertrophy
- Thyroid hormone -> THRA
- BMP7 -> Proliferation
- Aggrecan (ACAN) -> degradation (with (MMP13, MMP9), (ADAMTS5, ADAMTS1, ADAMTS4))
- Gs -> cAMP
- cAMP -> PKA (PRKACA)
- PKA (PRKACA) -> Sox9
- Integrins is linked to COL2A1
- Integrins is linked to COL10A1
- PTH -> PTHR1 (PTH1R)
- PTH -| RUNX2
- Thyroid hormone -| PTHR1 (PTH1R)
- C4ST1 (CHST11) -> TGFB1 (dashed line)
- TGFB1 -> Dying
- TGFB1 -| Hypertrophy
- TGFB1 -> PTHrP (PTHLH)
- MEF2C -> COL10A1
- MEF2C -> RUNX2
- Oxygen -> RUNX2
- Oxygen -> HDAC4
- HDAC4 -| RUNX2
- (RUNX3, RUNX2) -> Full differentiation

Also drawn, without a connecting line: (Osteopontin (SPP1), BMPR1A, FGFR1, CALM1, TIMP3); (HMGCS1, MGP); (AKP2 (ALPL), SLC38A2, TGFBI (TGFB1), CAB39, PTCH1, SERPINH1, CDKN1C); Cathepsin L2 (CTSV); PLAT; PLAU

Members (64): ALPL, SPP1, FGFR3, MMP13, ACAN, BMPR1A, IHH, FGFR1, IGF2, BMP6, IGF1, SLC38A2, TGFB1, CAB39, MEF2C, COL2A1, ADAMTS5, RUNX3, PTH, FGF18, CALM1, SCIN, RUNX2, FGF2, SOX6, PTCH1, ENPP1, PRKACA, KIF3A, TNAP, CHST11, CTSV, TGFB2, AKT1, GH1, GLI3, HMGCS1, VEGFA, MMP9, SERPINH1, BMP7, CDKN1C, SOX9, THRA, STAT1, ADAMTS1, GHR, PLAU, MGP, STAT5B, COL10A1, ADAMTS4, IGF1R, IFT88, DDR2, NKX3-2, CST5, FRZB, PLAT, HDAC4, PTHLH, PTH1R, SOX5, TIMP3

Compounds: Oxygen, Triiodothyronine, Thyroid hormone, cAMP

Diagram labels: Cartilage; Chondrocyte proliferation; Chondrocyte (pre)hypertrophy; Chondrocyte death; Removal of extracellular matrix and invasion by bone cells; Bone; Removal of cartilage matrix; Cathepsins and calpains
Notes on components:
- Adseverin (SCIN): PMID: 17097081
- Cathepsin L2 (CTSV): Taken as homologue to mouse Cathepsin L (Ctsl)
- Carminerin (CST5): Taken as human homologue of mouse Cst10
- Carminerin (CST5): PMID: 13679380
References:
- Belluoccio D et al. (2008) A microarray approach for comparative expression profiling of the discrete maturation zones of mouse growth plate cartilage. Biochim Biophys Acta. PMID 18374667
- Mackie EJ et al. (2008) Endochondral ossification: how cartilage is converted into bone in the developing skeleton. Int J Biochem Cell Biol. PMID 17659995
- Randau TM et al. (2013) The effect of dexamethasone and triiodothyronine on terminal differentiation of primary bovine chondrocytes and chondrogenically differentiated mesenchymal stem cells. PLoS One. PMID 23977373